SBML model, repository sybila/biodivine-boolean-models: EGFR & ErbB Signaling (part 4 of 4)

Publication: PMID 19662154

The epidermal growth factor receptor (EGFR) signaling pathway is probably the best-studied receptor system in mammalian cells, and it also has become a popular example for employing mathematical modeling to cellular signaling networks. Dynamic models have the highest explanatory and predictive potential; however, the lack of kinetic information restricts current models of EGFR signaling to smaller sub-networks. This work aims to provide a large-scale qualitative model that comprises the main and also the side routes of EGFR/ErbB signaling and that still enables one to derive important functional properties and predictions. Using a recently introduced logical modeling framework, we first examined general topological properties and the qualitative stimulus-response behavior of the network. With species equivalence classes, we introduce a new technique for logical networks that reveals sets of nodes strongly coupled in their behavior. We also analyzed a model variant which explicitly accounts for uncertainties regarding the logical combination of signals in the model. The predictive power of this model is still high, indicating highly redundant sub-structures in the network. Finally, one key advance of this work is the introduction of new techniques for assessing high-throughput data with logical models (and their underlying interaction graph). By employing these techniques for phospho-proteomic data from primary hepatocytes and the HepG2 cell line, we demonstrate that our approach enables one to uncover inconsistencies between experimental results and our current qualitative knowledge and to generate new hypotheses and conclusions. Our results strongly suggest that the Rac/Cdc42 induced p38 and JNK cascades are independent of PI3K in both primary hepatocytes and HepG2. Furthermore, we detected that the activation of JNK in response to neuregulin follows a PI3K-dependent signaling pathway.

- raccdc42 [cytosol]: level 1 if S_95 = 1 or S_43 = 1; otherwise 0
   inputs: vav2 [cytosol] (activates), sos1esp8e3b1 [cytosol] (activates)
   Both vav2 and sos1esp8e3b1 are activators of raccdc42 [1].
- shc [cytosol]: level 1 if S_97 = 1 or S_46 = 1 or S_37 = 1 or S_48 = 1 or S_56 = 1 or S_94 = 1 or S_47 = 1 or S_70 = 1; otherwise 0
   inputs: erbb24 [cytosol] (activates), erbb44 [cytosol] (activates), erbb14 [cytosol] (activates), erbb12 [cytosol] (activates), erbb11 [cytosol] (activates), erbb13 [cytosol] (activates), erbb23 [cytosol] (activates), erbb34 [cytosol] (activates)
   All ErbB dimers (11,12,13,14,23, 24, 34, 44) activate shc [1].
- p70s6_2 [cytosol]: level 1 if S_40 = 1 and S_79 = 1 and S_30 = 1; otherwise 0
   inputs: mtor_rap [cytosol] (activates), pdk1 [extracellular] (activates), p70s6_1 [cytosol] (activates)
   mtor_rap, p70s6_1, and pdk1 must all be present to activate p70s6_2 [1].
- ca [cytosol]: level 1 if S_72 = 1; otherwise 0
   inputs: ip3 [cytosol] (activates)
   Ip3 activates Ca [1].
- erbb44 [cytosol]: level 1 if S_57 = 1 and S_86 = 1 or S_66 = 1 and S_86 = 1 or S_4 = 1 and S_86 = 1 or S_23 = 1 and S_86 = 1 or S_24 = 1 and S_86 = 1 or S_96 = 1 and S_86 = 1 or S_25 = 1 and S_86 = 1; otherwise 0
   inputs: nrg1a [extracellular] (activates), btc [extracellular] (activates), nrg3 [extracellular] (activates), nrg1b [extracellular] (activates), nrg4 [extracellular] (activates), erbb4 [extracellular] (activates), nrg2b [extracellular] (activates), bir [extracellular] (activates)
   Bir, btc, nrg1a, nrg1b, nrg2a, nrg2b, nrg3, nrg4 are all positive regulators of erbb44, yet they all require erbb4 to be present to activate erbb44 [1].
- shp2 [cytosol]: level 1 if S_69 = 1; otherwise 0
   inputs: gab1 [cytosol] (activates)
   Gab1 activates shp2 [1].
- jnk [cytosol]: level 1 if S_45 = 1 and S_13 = 1; otherwise 0
   inputs: mkk7 [cytosol] (activates), mkk4 [cytosol] (activates)
   Mkk4 and Mkk7 are both required to activate jnk [1].
- raf1 [cytosol]: level 1 if S_84 = 1 and S_14 = 1 and not (S_91 = 1) or S_93 = 1 and S_84 = 1 and not (S_91 = 1); otherwise 0
   inputs: csrc [extracellular] (activates), aktd [cytosol] (inhibits), pak1 [cytosol] (activates), ras [cytosol] (activates)
   Both cSrc and pak1 serve as activators of raf1 in the presence of ras. Aktd deactivates raf1 and is dominant over all positive regulators [1].
- vav2 [cytosol]: level 1 if S_48 = 1 and S_7 = 1 or S_49 = 1 and S_48 = 1; otherwise 0
   inputs: pip3 [cytosol] (activates), erbb11 [cytosol] (activates), pi34p2 [cytosol] (activates)
   Pip3 and pi34p2 are positive regulators of vav2 when erbb11 is present [1].
- dag [cytosol]: level 1 if S_68 = 1; otherwise 0
   inputs: plcg [cytosol] (activates)
   Active plcg produces DAG [1].
- mkk7 [cytosol]: level 1 if S_55 = 1; otherwise 0
   inputs: mekk1 [cytosol] (activates)
   Mekk1 activates mkk7 [1].
- erbb12 [cytosol]: level 1 if S_71 = 1 and S_89 = 1 and S_87 = 1 and not (S_27 = 1) or S_4 = 1 and S_89 = 1 and S_87 = 1 and not (S_27 = 1) or S_73 = 1 and S_89 = 1 and S_87 = 1 and not (S_27 = 1) or S_33 = 1 and S_89 = 1 and S_87 = 1 and not (S_27 = 1) or S_102 = 1 and S_89 = 1 and S_87 = 1 and not (S_27 = 1) or S_96 = 1 and S_89 = 1 and S_87 = 1 and not (S_27 = 1); otherwise 0
   inputs: tgfa [extracellular] (activates), erbb2 [extracellular] (activates), btc [extracellular] (activates), shp1d [cytosol] (inhibits), egf [extracellular] (activates), hbegf [extracellular] (activates), epr [extracellular] (activates), erbb1 [extracellular] (activates), bir [extracellular] (activates)
   Bir, btc, egf, epr, hbegf, and tgfa are all activators of erbb12, but each require the presence of erbb1 and erbb2 to activate. Shp1d is a negative regulator of erbb12 and is dominant over all positive regulators [1].
- erbb14 [cytosol]: level 1 if S_66 = 1 and S_86 = 1 and S_87 = 1 and not (S_27 = 1 or S_89 = 1) or S_24 = 1 and S_86 = 1 and S_87 = 1 and not (S_27 = 1 or S_89 = 1) or S_73 = 1 and S_86 = 1 and S_87 = 1 and not (S_27 = 1 or S_89 = 1) or S_71 = 1 and S_86 = 1 and S_87 = 1 and not (S_27 = 1 or S_89 = 1) or S_33 = 1 and S_86 = 1 and S_87 = 1 and not (S_27 = 1 or S_89 = 1) or S_57 = 1 and S_86 = 1 and S_87 = 1 and not (S_27 = 1 or S_89 = 1) or S_85 = 1 and S_86 = 1 and S_87 = 1 and not (S_27 = 1 or S_89 = 1) or S_23 = 1 and S_86 = 1 and S_87 = 1 and not (S_27 = 1 or S_89 = 1); otherwise 0
   inputs: tgfa [extracellular] (activates), erbb2 [extracellular] (inhibits), nrg1a [extracellular] (activates), nrg1b [extracellular] (activates), shp1d [cytosol] (inhibits), nrg4 [extracellular] (activates), egf [extracellular] (activates), erbb4 [extracellular] (activates), nrg2b [extracellular] (activates), epr [extracellular] (activates), nrg2a [extracellular] (activates), erbb1 [extracellular] (activates)
   Egf, epr, nrg1a, nrg1b, nrg2a, nrg2b, nrg4 and tgfa are all positive regulators of erbb14, however they all require both erbb1 and erbb2 to activate erbb14. Shp1d and erbb2 are negative regulators of erbb14 and are dominant over all positive regulators [1].
- erbb11 [cytosol]: level 1 if S_73 = 1 and (not (S_17 = 1) or S_87 = 1) and not (S_27 = 1) or S_88 = 1 and (S_87 = 1 or not (S_17 = 1)) and not (S_27 = 1) or S_102 = 1 and (S_87 = 1 or not (S_17 = 1)) and not (S_27 = 1) or S_33 = 1 and (not (S_17 = 1) or S_87 = 1) and not (S_27 = 1) or S_87 = 1 and not (S_17 = 1) or S_27 = 1 and not (S_17 = 1) or S_4 = 1 and (not (S_17 = 1) or S_87 = 1) and not (S_27 = 1) or S_96 = 1 and (S_87 = 1 or not (S_17 = 1)) and not (S_27 = 1) or S_71 = 1 and (S_87 = 1 or not (S_17 = 1)) and not (S_27 = 1) or not (S_73 = 1 or S_96 = 1 or S_88 = 1 or S_27 = 1 or S_71 = 1 or S_102 = 1 or S_33 = 1 or S_17 = 1 or S_87 = 1 or S_4 = 1); otherwise 0
   inputs: tgfa [extracellular] (activates), btc [extracellular] (activates), ar [extracellular] (activates), shp1d [cytosol] (dual effect), egf [extracellular] (activates), hbegf [extracellular] (activates), epr [extracellular] (activates), endocyt_degrad [cytosol] (inhibits), erbb1 [extracellular] (activates), bir [extracellular] (activates)
   Ar, bir, btc, egf, epr, hbegf, and tgfa are all positive regulators of erbb11 but all require the presence of erbb1 to activate erbb11. Shp1d and endocyto_degrad are negative regulators of erbb11 and are dominant over all positive regulators [1].
- pi34p2 [cytosol]: level 1 if S_104 = 1 and S_74 = 1 and not (S_82 = 1); otherwise 0
   inputs: ptend [cytosol] (inhibits), ship2d [cytosol] (activates), pi3k [cytosol] (activates)
   Pi3k and ship2d are required for activation of pi34p2. Ptend is a negative regulator of pi34p2 and is dominant over both activators [1].
- hsp27 [cytosol]: level 1 if S_52 = 1; otherwise 0
   inputs: mk2 [cytosol] (activates)
   Mk2 activates HSP27 [1].
- rasgap [cytosol]: level 1 if S_69 = 1 and not (S_38 = 1); otherwise 0
   inputs: gab1 [cytosol] (activates), shp2 [cytosol] (inhibits)
   Gab1 activates rasgap, while shp2 deactivates rasgap and is dominant over gab1 [1].
- mk2 [cytosol]: level 1 if S_58 = 1; otherwise 0
   inputs: p38 [cytosol] (activates)
   p38 is an activator of mk2 [1].
- stat1 [cytosol]: level 1 if S_48 = 1 and S_14 = 1; otherwise 0
   inputs: csrc [extracellular] (activates), erbb11 [cytosol] (activates)
   ErbB11 dimer can activate Stat1 when cSrc is active [1].
- rheb [cytosol]: level 1 if not (S_101 = 1); otherwise 0
   inputs: tsc1_tsc2 [cytosol] (inhibits)
   tsc1_tsc2 deactivates rheb [1].
- mekk1 [cytosol]: level 1 if S_32 = 1; otherwise 0
   inputs: raccdc42 [cytosol] (activates)
   Raccdc42 activates mekk1 [1].
- erbb24 [cytosol]: level 1 if S_73 = 1 and S_89 = 1 and S_86 = 1 or S_4 = 1 and S_89 = 1 and S_86 = 1 or S_24 = 1 and S_89 = 1 and S_86 = 1 or S_23 = 1 and S_89 = 1 and S_86 = 1 or S_71 = 1 and S_89 = 1 and S_86 = 1 or S_85 = 1 and S_89 = 1 and S_86 = 1 or S_57 = 1 and S_89 = 1 and S_86 = 1 or S_33 = 1 and S_89 = 1 and S_86 = 1 or S_102 = 1 and S_89 = 1 and S_86 = 1 or S_25 = 1 and S_89 = 1 and S_86 = 1 or S_66 = 1 and S_89 = 1 and S_86 = 1 or S_96 = 1 and S_89 = 1 and S_86 = 1; otherwise 0
   inputs: tgfa [extracellular] (activates), btc [extracellular] (activates), nrg3 [extracellular] (activates), erbb4 [extracellular] (activates), nrg2b [extracellular] (activates), hbegf [extracellular] (activates), epr [extracellular] (activates), erbb2 [extracellular] (activates), nrg1a [extracellular] (activates), nrg1b [extracellular] (activates), egf [extracellular] (activates), nrg4 [extracellular] (activates), nrg2a [extracellular] (activates), bir [extracellular] (activates)
   Bir, btc, egf, epr, hbegf, nrg1a, nrg1b, nrg2a, nrg2b, nrg3, nrg4, tgfa are all activators or erbb24, however they all require both erbb2 and erbb4 to be active for erbb24 to be activated [1].
- p38 [cytosol]: level 1 if S_1 = 1 or S_62 = 1 or S_13 = 1; otherwise 0
   inputs: mkk6 [cytosol] (activates), mkk3 [cytosol] (activates), mkk4 [cytosol] (activates)
   Mkk3, mkk4, and mkk6 each activate p38 [1].
- creb [cytosol]: level 1 if S_19 = 1 or S_52 = 1; otherwise 0
   inputs: mk2 [cytosol] (activates), p90rsk [cytosol] (activates)
   P90rsk and mk2 are activators of CREB [1].
- limk1 [cytosol]: level 1 if S_93 = 1; otherwise 0
   inputs: pak1 [cytosol] (activates)
   PAK1 activates LIMK1 [1].
- mkk6 [cytosol]: level 1 if S_11 = 1; otherwise 0
   inputs: mlk3 [cytosol] (activates)
   Mlk3 activates mkk6 [1].
- shp1 [cytosol]: level 1 if S_48 = 1; otherwise 0
   inputs: erbb11 [cytosol] (activates)
   Shp1 is activated by erbb11 [1].
- ccbl [cytosol]: level 1 if S_48 = 1; otherwise 0
   inputs: erbb11 [cytosol] (activates)
   ErbB11 activates cCbl [1].
- rntre [cytosol]: level 1 if S_10 = 1 and S_48 = 1; otherwise 0
   inputs: esp8r [extracellular] (activates), erbb11 [cytosol] (activates)
   ErbB11 and esp8r are required for activation of rntre [1].
- ap1 [cytosol]: level 1 if S_100 = 1 and S_28 = 1; otherwise 0
   inputs: cjun [cytosol] (activates), cfos [cytosol] (activates)
   cfos and cjun must be active to activate AP1 [1].
- plcg [cytosol]: level 1 if S_48 = 1; otherwise 0
   inputs: erbb11 [cytosol] (activates)
   ErbB11 activates plcg [1].
- gab1 [cytosol]: level 1 if S_7 = 1 or S_48 = 1 or S_83 = 1; otherwise 0
   inputs: grb2 [cytosol] (activates), pip3 [cytosol] (activates), erbb11 [cytosol] (activates)
   ErbB11, grb2 and pip3 are all positive regulators of gab1 [1].
- erbb23 [cytosol]: level 1 if S_96 = 1 and S_89 = 1 and S_78 = 1 or S_57 = 1 and S_89 = 1 and S_78 = 1 or S_4 = 1 and S_89 = 1 and S_78 = 1 or S_33 = 1 and S_89 = 1 and S_78 = 1 or S_23 = 1 and S_89 = 1 and S_78 = 1 or S_24 = 1 and S_89 = 1 and S_78 = 1; otherwise 0
   inputs: erbb2 [extracellular] (activates), nrg1a [extracellular] (activates), btc [extracellular] (activates), nrg1b [extracellular] (activates), erbb3 [extracellular] (activates), nrg2b [extracellular] (activates), epr [extracellular] (activates), bir [extracellular] (activates)
   Bir, btc, epr, nrg1a, nrg1b, nrg2b are all positive regulators of erbb23, however, all positive regulators require the presence of both erbb2 and erbb3 to activate erbb23 [1].
- ip3 [cytosol]: level 1 if S_68 = 1; otherwise 0
   inputs: plcg [cytosol] (activates)
   Plcg activates Ip3 [1].
- pi3k [cytosol]: level 1 if S_84 = 1 and S_12 = 1 or S_12 = 1 and S_69 = 1 or S_70 = 1 and S_12 = 1 or S_97 = 1 and S_12 = 1 or S_94 = 1 and S_12 = 1; otherwise 0
   inputs: gab1 [cytosol] (activates), erbb23 [cytosol] (activates), erbb13 [cytosol] (activates), ras [cytosol] (activates), erbb34 [cytosol] (activates), pi3kr [extracellular] (activates)
- pkc [cytosol]: level 1 if S_40 = 1 and S_36 = 1 and S_44 = 1; otherwise 0
   inputs: ca [cytosol] (activates), dag [cytosol] (activates), pdk1 [extracellular] (activates)
   Ca2+, DAG and pdk1 are all required for the activation of PKC [1].
- erk12 [cytosol]: level 1 if S_31 = 1; otherwise 0
   inputs: mek12 [cytosol] (activates)
   MEK12 activates erk1/2 [1].
- gsk3 [cytosol]: level 1 if not (S_19 = 1 and S_8 = 1); otherwise 0
   inputs: p90rsk [cytosol] (inhibits), akt [cytosol] (activates)
   Both akt and p90rsk are negative regulators of gsk3 [1].
- mtor_rap [cytosol]: level 1 if S_54 = 1 and S_41 = 1; otherwise 0
   inputs: rheb [cytosol] (activates), mtorr [extracellular] (activates)
   Rheb and mTOR activate the mtor-raptor complex [1].
- cmyc [cytosol]: level 1 if S_22 = 1 and not (S_77 = 1); otherwise 0
   inputs: nucerk12 [cytosol] (activates), gsk3 [cytosol] (inhibits)
   Nucerk12 is a positive regulator of cMYC. Gsk3 is a negative regulator and is dominant over nucerk12 [1].
- sos1 [cytosol]: level 1 if S_16 = 1 and S_83 = 1 and not (S_18 = 1); otherwise 0
   inputs: sos1r [extracellular] (activates), grb2 [cytosol] (activates), p90rskerk12d [cytosol] (inhibits)
   Sos1r activates sos1 when grb2 is active. p90rskerk12d is a negative regulator of sos1 [1].
- ptend [cytosol]: level 1 if S_103 = 1; otherwise 0
   inputs: pten [extracellular] (activates)
   Pten activates ptend [1].
- grb2 [cytosol]: level 1 if S_94 = 1 or S_97 = 1 or S_56 = 1 or S_37 = 1 or S_34 = 1 or S_48 = 1 or S_47 = 1 or S_70 = 1 or S_46 = 1; otherwise 0
   inputs: erbb24 [cytosol] (activates), shc [cytosol] (activates), erbb44 [cytosol] (activates), erbb14 [cytosol] (activates), erbb11 [cytosol] (activates), erbb12 [cytosol] (activates), erbb13 [cytosol] (activates), erbb23 [cytosol] (activates), erbb34 [cytosol] (activates)
   Shc and ErbB dimers (11,12,13,14,23,24,34) are all positive regulators of grb2 [1].
- ras [cytosol]: level 1 if S_81 = 1 and not (S_51 = 1); otherwise 0
   inputs: sos1 [cytosol] (activates), rasgap [cytosol] (inhibits)
   Sos1 activates ras while sos 1 deactivates ras and is dominant over sos1 [1].
- rab5a [cytosol]: level 1 if S_92 = 1 and not (S_65 = 1); otherwise 0
   inputs: rin1 [cytosol] (activates), rntre [cytosol] (inhibits)
   Rin1 activates rab5a. Rntre deactivates rab5a and is dominant over rin1 [1].
- aktd [cytosol]: level 1 if S_8 = 1; otherwise 0
   inputs: akt [cytosol] (activates)
   Reaction that is only included for modeling the time delay Akt deactivates Raf1 [1].
- rin1 [cytosol]: level 1 if S_84 = 1; otherwise 0
   inputs: ras [cytosol] (activates)
   Ras activates rin1 [1].
- pak1 [cytosol]: level 1 if S_83 = 1 and S_32 = 1 or S_98 = 1 and S_32 = 1; otherwise 0
   inputs: grb2 [cytosol] (activates), nck [cytosol] (activates), raccdc42 [cytosol] (activates)
   Grb2 and raccdc42 can activate pak1, or alternately nck and raccdc42 can activate pak1 [1].
- erbb13 [cytosol]: level 1 if S_24 = 1 and S_78 = 1 and S_87 = 1 and not (S_89 = 1 or S_27 = 1) or S_71 = 1 and S_78 = 1 and S_87 = 1 and not (S_89 = 1 or S_27 = 1) or S_33 = 1 and S_78 = 1 and S_87 = 1 and not (S_89 = 1 or S_27 = 1) or S_73 = 1 and S_78 = 1 and S_87 = 1 and not (S_89 = 1 or S_27 = 1) or S_96 = 1 and S_78 = 1 and S_87 = 1 and not (S_89 = 1 or S_27 = 1) or S_88 = 1 and S_78 = 1 and S_87 = 1 and not (S_27 = 1) or S_23 = 1 and S_78 = 1 and S_87 = 1 and not (S_89 = 1 or S_27 = 1) or S_85 = 1 and S_78 = 1 and S_87 = 1 and not (S_89 = 1 or S_27 = 1); otherwise 0
   inputs: tgfa [extracellular] (activates), nrg1a [extracellular] (activates), erbb2 [extracellular] (inhibits), btc [extracellular] (activates), ar [extracellular] (activates), nrg1b [extracellular] (activates), shp1d [cytosol] (inhibits), egf [extracellular] (activates), erbb3 [extracellular] (activates), epr [extracellular] (activates), nrg2a [extracellular] (activates), erbb1 [extracellular] (activates)
   Ar, btc, egf, epr, nrg1a, nrg1b, nrg2a, tgfa are all activators of erbb13, however they all require both erbb1 and erbb3 to be active to activate erbb13. Shp1d is a negative regulator of erbb13 and is dominant over all positive regulators [1].
- sos1esp8e3b1 [cytosol]: level 1 if S_16 = 1 and S_7 = 1 and S_10 = 1 and S_12 = 1; otherwise 0
   inputs: sos1r [extracellular] (activates), pip3 [cytosol] (activates), esp8r [extracellular] (activates), pi3kr [extracellular] (activates)
   All positive regulators (esp8r, pi3kr, pip3, and sos1r) are required for activation of sos1esp8e3b1 complex [1].
- erbb34 [cytosol]: level 1 if S_85 = 1 and S_78 = 1 and S_86 = 1 and not (S_89 = 1) or S_57 = 1 and S_78 = 1 and S_86 = 1 and not (S_89 = 1) or S_24 = 1 and S_78 = 1 and S_86 = 1 and not (S_89 = 1) or S_23 = 1 and S_78 = 1 and S_86 = 1 and not (S_89 = 1); otherwise 0
   inputs: erbb2 [extracellular] (inhibits), nrg1a [extracellular] (activates), nrg1b [extracellular] (activates), erbb3 [extracellular] (activates), erbb4 [extracellular] (activates), nrg2b [extracellular] (activates), nrg2a [extracellular] (activates)
   Nrg1a, nrg1b, nrg2a, and nrg2b are all positive regulators of erbb34. All positive regulators require the presence of both erbb3 and erbb4. Erbb2 is a negative regulator of erbb34 and is dominant over all positive regulators [1].
- nck [cytosol]: level 1 if S_37 = 1 or S_48 = 1 or S_47 = 1; otherwise 0
   inputs: erbb14 [cytosol] (activates), erbb44 [cytosol] (activates), erbb11 [cytosol] (activates)
   ErbB11, erbB14, and ErbB44 each activate nck [1].
- pro_apoptotic [cytosol]: level 1 if S_20 = 1; otherwise 0
   inputs: bad [cytosol] (activates)
   BAD is a positive regulator of pro_apoptotic [1].
- cfos [cytosol]: level 1 if S_39 = 1 and not (S_15 = 1) or S_19 = 1 and S_76 = 1 and not (S_15 = 1); otherwise 0
   inputs: jnk [cytosol] (activates), p90rsk [cytosol] (activates), erk12 [cytosol] (activates), pp2a [extracellular] (inhibits)
   P90RSK and ERK 1/2 upregulate cFos when both are present. Jnk is a positive regulator of cFos. Pp2a is a negative regulator and is dominant over all positive regulator [1].
- tsc1_tsc2 [cytosol]: level 1 if not (S_8 = 1); otherwise 0
   inputs: akt [cytosol] (inhibits)
   akt inhibits tsc1_tsc2.
- ship2d [cytosol]: level 1 if S_61 = 1; otherwise 0
   inputs: ship2 [extracellular] (activates)
   Ship2 activates ship2d [1].